One subsystem of OptFlux repository model iAP358, a genome-scale metabolic model of an organism that the file does not name: 3 reactions.

reaction | equation | compartment | EC | gene rule | PMID
lump | glycerol 3-phosphate + 15 H2O + 15 phosphatidylglycerol -> 15 diacylglycerol + (glycerol phosphate)(16) | cytoplasm | - | - | -
lump | 6.08 D-alanine + 9.76 UDP-galactose + (glycerol phosphate)(16) -> D-alanyl-D-galactosyl-poly(glycerol phosphate) + 9.76 UDP | cytoplasm | - | - | -
lump | D-alanyl-D-galactosyl-poly(glycerol phosphate) + diglucosyl diacylglycerol -> H2O + LTA | cytoplasm | - | - | -

Subsystem: Lipoteichoic Acid